# The Chloroplast Envelope/Cyanobacterial Membrane Protein (CemA) Family (TC 9.B.73)

Transporter Classification Database family. Class 9: Incompletely Characterized Transport Systems; subclass 9.B: Putative transport proteins.

The CemA family may be involved in H+ extrusion and thereby indirectly promote HCO3- or CO2 uptake into chloroplasts (Rolland et al., 1997). Ycf10 of C. reinhardtii resembles CotA of the cyanobacterium. Synechocystis (440 aas) involved to CO2 uptake and H+ extrusion. It shows limited sequence similarity with CorC (9.B.37.2.1). Both proteins exhibit 4 or 5 putative TMSs, but CorC has them at the N-terminus of a 410 aa protein while Ycf10 has 3 at its C-terminus.